Cdk20 (MGI:MGI:2145349)
Organism: Mus musculus
Type: Gene Ontology causal activity model

Annotated activities:
- Cdk20 acts causally upstream of or within embryonic skeletal system development (occurs in embryo) [PMID 28817564]
- Cdk20 acts causally upstream of or within neural tube closure (occurs in embryo) [PMID 28817564]
- Cdk20 acts causally upstream of or within negative regulation of smoothened signaling pathway (part of dorsal/ventral neural tube patterning; occurs in neural tube) [PMID 28817564]
- Cdk20 acts causally upstream of or within regulation of smoothened signaling pathway (part of dorsal/ventral neural tube patterning; occurs in neural tube) [PMID 28817564]
- Cdk20 acts causally upstream of or within positive regulation of cardiac muscle cell proliferation [PMID 18508765]
- Cdk20 acts causally upstream of or within protein localization to cilium (occurs in fibroblast; input Gli3) [PMID 28817564]
- Cdk20 acts causally upstream of or within not positive regulation of cardiac muscle cell proliferation [PMID 18508765]
- Cdk20 acts causally upstream of or within protein localization to cilium (occurs in fibroblast; input Sufu) [PMID 28817564]
- Cdk20 acts causally upstream of or within embryonic camera-type eye development (occurs in embryo) [PMID 28817564]
- Cdk20 acts causally upstream of or within regulation of protein maturation (occurs in neural tube; input Gli2) [PMID 28817564]
- Cdk20 acts causally upstream of or within floor plate formation (occurs in neural tube) [PMID 28817564]
- Cdk20 acts causally upstream of or within protein localization to cilium (occurs in fibroblast; input Smo) [PMID 28817564]
- Cdk20 acts causally upstream of or within protein localization to cilium (occurs in fibroblast; input Gli2) [PMID 28817564]
- Cdk20 acts causally upstream of or within regulation of protein maturation (occurs in neural tube; input Gli3) [PMID 28817564]
- Cdk20 acts causally upstream of or within embryonic brain development (occurs in embryo) [PMID 28817564]
- Cdk20 acts causally upstream of or within roof of mouth development (occurs in embryo) [PMID 28817564]
- Cdk20 has not protein serine/threonine kinase activity [PMID 18508765]
- Cdk20 has protein binding; input Tbc1d32 [PMID 20159594]
- Cdk20 has protein serine/threonine kinase activity; input Cdk2 [PMID 18508765]